RHEA:70231: (2S)-[(R)-hydroxy(phenyl)methyl]succinyl-CoA dehydrogenase

Enzyme classification: EC 1.1.1.429, (2S)-[(R)-hydroxy(phenyl)methyl]succinyl-CoA dehydrogenase
Equation: (2S)-[(R)-hydroxy(phenyl)methyl]succinyl-CoA + NAD(+) = (S)-2-benzoylsuccinyl-CoA + NADH + H(+)
Left side:
- (2S)-[(R)-hydroxy(phenyl)methyl]succinyl-CoA [(R,S)-[hydroxy(phenyl)methyl]succinyl-CoA(5−)]: CHEBI:189059; formula C32H41N7O20P3S, charge -5; SMILES CC(C)(COP(=O)([O-])OP(=O)([O-])OC[C@H]1O[C@@H](n2cnc3c(N)ncnc32)[C@H](O)[C@@H]1OP(=O)([O-])[O-])[C@@H](O)C(=O)NCCC(=O)NCCSC(=O)[C@@H](CC(=O)[O-])[C@@H](O)c1ccccc1
- NAD(+) [NAD(1−)]: CHEBI:57540; formula C21H26N7O14P2, charge -1; SMILES NC(=O)c1ccc[n+]([C@@H]2O[C@H](COP(=O)([O-])OP(=O)([O-])OC[C@H]3O[C@@H](n4cnc5c(N)ncnc54)[C@H](O)[C@@H]3O)[C@@H](O)[C@H]2O)c1
Right side:
- (S)-2-benzoylsuccinyl-CoA [(S)-2-benzoylsuccinyl-CoA(5−)]: CHEBI:189060; formula C32H39N7O20P3S, charge -5; SMILES CC(C)(COP(=O)([O-])OP(=O)([O-])OC[C@H]1O[C@@H](n2cnc3c(N)ncnc32)[C@H](O)[C@@H]1OP(=O)([O-])[O-])[C@@H](O)C(=O)NCCC(=O)NCCSC(=O)[C@@H](CC(=O)[O-])C(=O)c1ccccc1
- NADH [NADH(2−)]: CHEBI:57945; formula C21H27N7O14P2, charge -2; SMILES NC(=O)C1=CN([C@@H]2O[C@H](COP(=O)([O-])OP(=O)([O-])OC[C@H]3O[C@@H](n4cnc5c(N)ncnc54)[C@H](O)[C@@H]3O)[C@@H](O)[C@H]2O)C=CC1
- H(+) [hydron]: CHEBI:15378; formula H, charge 1; SMILES [H+]
Reaction SMILES (left to right): CC(C)(COP(=O)([O-])OP(=O)([O-])OC[C@H]1O[C@@H](N2C=NC3=C2N=CN=C3N)[C@H](O)[C@@H]1OP(=O)([O-])[O-])[C@@H](O)C(=O)NCCC(=O)NCCSC(=O)[C@@H](CC(=O)[O-])[C@@H](O)C1=CC=CC=C1.NC(=O)C1=CC=C[N+]([C@@H]2O[C@H](COP(=O)([O-])OP(=O)([O-])OC[C@H]3O[C@@H](N4C=NC5=C4N=CN=C5N)[C@H](O)[C@@H]3O)[C@@H](O)[C@H]2O)=C1>>CC(C)(COP(=O)([O-])OP(=O)([O-])OC[C@H]1O[C@@H](N2C=NC3=C2N=CN=C3N)[C@H](O)[C@@H]1OP(=O)([O-])[O-])[C@@H](O)C(=O)NCCC(=O)NCCSC(=O)[C@@H](CC(=O)[O-])C(=O)C1=CC=CC=C1.NC(=O)C1=CN([C@@H]2O[C@H](COP(=O)([O-])OP(=O)([O-])OC[C@H]3O[C@@H](N4C=NC5=C4N=CN=C5N)[C@H](O)[C@@H]3O)[C@@H](O)[C@H]2O)C=CC1.[H+]
Status: approved, chemically balanced.
Gene Ontology function: GO:0004022 alcohol dehydrogenase (NAD+) activity
Cross-references: MetaCyc RXN-905; KEGG R05575
Specific form of: a secondary alcohol + NAD(+) = a ketone + NADH + H(+) (RHEA:10740)

Enzymes curated in Swiss-Prot (1 proteins, 1 organisms):
- Thauera aromatica: bbsD, (2S)-[(R)-hydroxy(phenyl)methyl]succinyl-CoA dehydrogenase subunit BbsD (Q9KJF1; physiological direction left-to-right; experimental; PMID:34601806)

Literature: PMID:34601806
